NIC96 (SGD:S000001898)
Organism: Saccharomyces cerevisiae S288C
Type: Gene Ontology causal activity model

Annotated activities:
- NIC96 acts in ribosomal large subunit export from nucleus [PMID 11071906]
- NIC96 acts in nuclear pore organization [PMID 8682854]
- NIC96 acts in protein import into nucleus [PMID 7828598]
- NIC96 has structural constituent of nuclear pore [PMID 18206968]
Other statements:
- NIC96 (part of nuclear pore linkers) [PMID 18046406]
- NIC96 (part of nuclear pore nuclear basket) [PMID 9813081]
- NIC96 (part of nuclear pore) [PMID 7688296]